Glutathione biosynthesis in Escherichia coli (strain K12)

Class: Sulfur metabolism

Sub-pathway: glutathione from L-cysteine and L-glutamate
Step 1 of 2: Glutamate--cysteine ligase, gene gshA (b2688), UniProt P0A6W9, EC 6.3.2.2
  L-cysteine + L-glutamate + ATP = gamma-L-glutamyl-L-cysteine + ADP + phosphate + H(+) [RHEA:13285]
Step 2 of 2: Glutathione synthetase, gene gshB (b2947), UniProt P04425, EC 6.3.2.3
  gamma-L-glutamyl-L-cysteine + glycine + ATP = glutathione + ADP + phosphate + H(+) [RHEA:13557]
  Cofactors: Mg(2+), Mn(2+)
  Regulation: Inhibited by 7,8-dihydrofolate, methotrexate and trimethoprim.
